Kim2021 - Development of a Genome-Scale Metabolic Model and Phenome Analysis of the Probiotic Escherichia coli Strain Nissle 1917 (BioModels BIOMD0000001062): Thiamine metabolism
Organism: Escherichia coli
5 reactions and 5 genes.
The model assigns no subsystems; reactions are grouped by the KEGG pathway of their KEGG reaction, so a group may be only a fragment of its pathway.

reaction | equation | compartment | EC | gene rule | PMID
1-deoxy-D-xylulose 5-phosphate synthase | Glyceraldehyde 3-phosphate + H+ + Pyruvate → 1-deoxy-D-xylulose 5-phosphate + CO2 | cytosol | 2.2.1.7 | dxs [ECOLIN_RS02535] | -
Hydroxyethylthiazole kinase | 4-Methyl-5-(2-hydroxyethyl)-thiazole + ATP → 4-Methyl-5-(2-phosphoethyl)-thiazole + ADP + H+ | cytosol | 2.7.1.50 | thiM [ECOLIN_RS12340] | -
Thiamine-phosphate diphosphorylase | 2-Methyl-4-amino-5-hydroxymethylpyrimidine diphosphate + 4-Methyl-5-(2-phosphoethyl)-thiazole + H+ → Thiamin monophosphate + Diphosphate | cytosol | 2.5.1.3 | thiE [ECOLIN_RS23035] | -
Thiamine-phosphate kinase | ATP + Thiamin monophosphate → Thiamine diphosphate + ADP | cytosol | 2.7.4.16 | thiL [ECOLIN_RS02520] | -
Thiamin pyrophosphatase | H2O + Thiamine diphosphate → H+ + Phosphate + Thiamin monophosphate | cytosol | 3.6.1.-, 3.6.1.15 | nudJ [ECOLIN_RS06630] | -

Genes: thiE, dxs, thiM, thiL, nudJ